Organism: Rhizobium etli (strain CIAT 652)

Sub-pathway: GMP from XMP (L-Gln route)
Step 1 of 1: GMP synthase [glutamine-hydrolyzing], gene guaA (RHECIAT_CH0000334), UniProt B3PYH7, EC 6.3.5.2
  XMP + L-glutamine + ATP + H2O = GMP + L-glutamate + AMP + diphosphate + 2 H(+) [RHEA:11680]
  Evidence for the pathway: by sequence model

Pathway: GMP biosynthesis (purine metabolism) in Rhizobium etli (strain CIAT 652).
